Glycogen phosphorylase, muscle form (gene PYGM, UniProt P79334, BMDBP01247)

Organism: Bos taurus
Type: enzyme
EC: 2.4.1.1
General function: Carbohydrate transport and metabolism
Specific function: Phosphorylase is an important allosteric enzyme in carbohydrate metabolism. Enzymes from different sources differ in their regulatory mechanisms and in their natural substrates. However, all known phosphorylases share catalytic and structural properties.

Associated metabolites:
Pyridoxal 5'-phosphate; Glucose 1-phosphate